One subsystem of iCstr1054FB23 (BioModels MODEL2304270001), a genome-scale metabolic model of Corynebacterium striatum: 6 reactions and 8 genes.

1. Aminobutyraldehyde dehydrogenase, EC 1.2.1.-, 1.2.1.19, 1.2.1.3
   4-Aminobutanal + H2O + NAD+ -> 4-Aminobutanoate + 2 H+ + NADH  (default)
   Genes: I6I11_07350 or I6I11_08925

2. Dihydropyrimidinase (5,6-dihydrouracil), EC 3.5.2.2
   5,6-dihydrouracil + H2O -> N-Carbamoyl-beta-alanine + H+  (default)

3. Beta-ureidopropionase, EC 3.5.1.6
   N-Carbamoyl-beta-alanine + H2O + 2 H+ -> Beta-Alanine + CO2 + Ammonium  (default)
   Genes: I6I11_07335

4. Pantothenate synthase, EC 6.3.2.1
   Beta-Alanine + ATP + (R)-Pantoate -> AMP + H+ + (R)-Pantothenate + Diphosphate  (default)
   Genes: I6I11_06980 or I6I11_05860

5. Dihydrouracil dehydrogenase (NADP), EC 1.3.1.2
   5,6-dihydrouracil + NADP+ <-> H+ + NADPH + Uracil  (default)

6. Malonyl-CoA Decarboxylase cytoplasmic, EC 4.1.1.9
   H+ + Malonyl CoA -> Acetyl-CoA + CO2  (default)
   Genes: I6I11_08030 and I6I11_12325 and I6I11_12370

Genes: I6I11_07350, I6I11_08925, I6I11_07335, I6I11_08030, I6I11_12325, I6I11_12370, I6I11_06980, I6I11_05860

Subsystem: beta-Alanine metabolism